MNXR95349: Acyl-CoA: diacylglycerol acyltransferase (18:4(5Z,9Z,12Z,15Z))

Reaction: 1,2-Diacyl-sn-glycerol (1-(11Z)-octadecenoyl,2-(9Z)-octadecenoyl, 18:1(11Z)/18:1(9Z)) (MNXM145566) + Coniferonyl-coa (MNXM145706) = Triacylglycerol (18:1(11Z)/18:1(9Z)/18:4(5Z,9Z,12Z,15Z)) (MNXM146644) + CoA (MNXM727276)
Not balanced or not checked.
Compounds:
- 1,2-Diacyl-sn-glycerol (1-(11Z)-octadecenoyl,2-(9Z)-octadecenoyl, 18:1(11Z)/18:1(9Z)) (MNXM145566; biggM:12dgr18111Z1819Z)
- Coniferonyl-coa (MNXM145706; biggM:cacoa)
- Triacylglycerol (18:1(11Z)/18:1(9Z)/18:4(5Z,9Z,12Z,15Z)) (MNXM146644; biggM:tag18111Z1819Z1845Z9Z12Z15Z)
- CoA (MNXM727276; chebi:57287), C21H32N7O16P3S, charge -4, SMILES CC(C)(COP(=O)([O-])OP(=O)([O-])OC[C@H]1O[C@@H](N2C=NC3=C2N=CN=C3N)[C@H](O)[C@@H]1OP(=O)([O-])[O-])[C@@H](O)C(=O)NCCC(=O)NCCS

The same reaction in each source database:
- BiGG ACOADAGAT18111Z1819Z1845Z9Z12Z15Z (Acyl-CoA: diacylglycerol acyltransferase (18:4(5Z,9Z,12Z,15Z))): Coenzyme A + Triacylglycerol (18:1(11Z)/18:1(9Z)/18:4(5Z,9Z,12Z,15Z)) = 1,2-Diacyl-sn-glycerol (1-(11Z)-octadecenoyl,2-(9Z)-octadecenoyl, 18:1(11Z)/18:1(9Z)) + Coniferonyl-coa
- ModelSEED rxn34828 (acyl-CoA: diacylglycerol acyltransferase (18:4(5Z,9Z,12Z,15Z)); R_ACOADAGAT18111Z1819Z1845Z9Z12Z15Z): 1,2-Diacyl-sn-glycerol (1-(11Z)-octadecenoyl,2-(9Z)-octadecenoyl, 18:1(11Z)/18:1(9Z)) + coniferonyl-coa = CoA + Triacylglycerol (18:1(11Z)/18:1(9Z)/18:4(5Z,9Z,12Z,15Z))
